EC 3.2.1.62: glycosylceramidase (BRENDA) (part 1 of 3)
Reaction: a glycosyl-N-acylsphingosine + H2O = a ceramide + a sugar
Class: Hydrolases > Glycosylases > Glycosidases, i.e. enzymes that hydrolyse O- and S-glycosyl compounds
Synonyms: cerebrosidase, EGC, EGCrP1, endo-glycoceramidase II, endoglycoceramidase-related protein 1, Gcase, glucocerebrosidase, glycosyl ceramide glycosylhydrolase, glycosyl-N-acylsphingosine glycohydrolase, glycosylceramidase, KLotho lactase phlorizin hydrolase, Klotho-related protein, lactase phlorizin hydrolase, lactase-phlorizin hydrolase, LPH, LPH1, phloretin-glucosidase, phloridzin glucosidase, phlorizin beta-glucosidase, phlorizin hydrolase
KEGG pathways: Galactose metabolism; Sphingolipid metabolism; Starch and sucrose metabolism
BRENDA pathways: cellulose degradation; metabolism of disaccharids
MetaCyc pathways: cellulose degradation II (fungi); daidzein conjugates interconversion; daidzin and daidzein degradation; formononetin conjugates interconversion; genistein conjugates interconversion; lactose degradation III; quercetin glucoside degradation (Allium); rutin degradation (plants)

Protein in Homo sapiens: studied in [Jacob 2000, Wuthrich 1997, Naim 1995, Naim 1994, Naim 1992, Mantei 1988, Naim 1987, Skovbjerg 1984, Skovbjerg 1981, Skovbjerg 1982, Jacob 2002, Mizuma 2005, Beau 2007, Hayashi 2007, Behrendt 2009, Cramm-Behrens 2008, Behrendt 2010, Koek 2010]; LCT (P09848) [Diekmann 2017]
Natural substrates and products in Homo sapiens: 4-O-beta-D-galactopyranosyl-D-glucopyranoside + H2O -> D-galactose + beta-D-glucose [Jacob 2000, Wuthrich 1997, Naim 1995, Naim 1994, Mantei 1988, Skovbjerg 1982]; 4-O-beta-D-galactopyranosyl-D-glucopyranoside + H2O -> D-galactose + beta-D-glucose (4fold higher activity for the N- and O-glycosylated than for the N-glycosylated molecule) [Naim 1992]; 4-O-beta-D-galactopyranosyl-D-glucopyranoside + H2O -> D-galactose + beta-D-glucose (best substrate) [Skovbjerg 1981]; 4-O-beta-D-glucopyranosyl-D-glucose + H2O -> beta-D-glucose + D-glucose (cellobiose) [Skovbjerg 1981, Skovbjerg 1982]; 6-O-beta-D-glucopyranosyl-D-glucose + H2O -> beta-D-glucose + D-glucose (gentiobiose) [Skovbjerg 1981, Skovbjerg 1982]; phlorizin + H2O -> phloretin + beta-D-glucose [Skovbjerg 1981, Skovbjerg 1982]; cellotetraose + H2O -> ? + beta-D-glucose (considerable activity) [Skovbjerg 1982]; cellotriose + H2O -> ? + beta-D-glucose (considerable activity) [Skovbjerg 1982]; cellulose + H2O -> ? + beta-D-glucose (very low activity) [Skovbjerg 1982]; phlorizin + H2O -> ? [Behrendt 2010]
Substrates and products in Homo sapiens: 2-nitrophenyl beta-D-galactopyranoside + H2O -> 2-nitrophenol + beta-D-galactose [Skovbjerg 1981, Skovbjerg 1982]; 4-nitrophenyl beta-D-galactopyranoside + H2O -> 4-nitrophenol + beta-D-galactose (low activity) [Skovbjerg 1981]; 4-nitrophenyl beta-D-glucopyranoside + H2O -> 4-nitrophenol + beta-D-glucose [Skovbjerg 1981, Skovbjerg 1982]; 4-nitrophenyl beta-D-galactopyranoside + H2O -> 4-nitrophenol + beta-D-galactose [Skovbjerg 1982]; p-nitrophenyl-beta-cellobioside + H2O -> p-nitrophenyl-beta-D-glucoside + D-glucose [Mizuma 2005]; p-nitrophenyl-beta-lactoside + H2O -> p-nitrophenyl-beta-D-glucoside + D-galactose [Mizuma 2005]; p-nitrophenyl-beta-maltoside + H2O -> p-nitrophenol-beta-D-glucoside + D-glucose [Mizuma 2005]; glycosyl-N-acylsphingosine + H2O -> N-acylsphingosine + a sugar [Beau 2007]; lactose + H2O -> D-glucose + D-galactose [Beau 2007, Behrendt 2009]; 4-methylumbelliferyl-beta-D-galactopyranoside + H2O -> 4-methylumbelliferone + D-galactose [Hayashi 2007]; 4-methylumbelliferyl-beta-D-glucopyranoside + H2O -> 4-methylumbelliferone + D-glucose [Hayashi 2007]; C18-galactosylceramide + H2O -> C18-ceramide + D-galactose [Hayashi 2007]; C18-glucosylceramide + H2O -> C18-ceramide + D-glucose [Hayashi 2007]; C6-4-nitrobenzo-2-oxa-1,3-diazole-galactosylceramide + H2O -> C6-4-nitrobenzo-2-oxa-1,3-diazole-ceramide + D-galactose [Hayashi 2007]; C6-4-nitrobenzo-2-oxa-1,3-diazole-glucosylceramide + H2O -> C6-4-nitrobenzo-2-oxa-1,3-diazole-ceramide + D-glucose (C6-NBD-glucosylceramide) [Hayashi 2007]; galactosylceramide + H2O -> ceramide + D-galactose [Hayashi 2007]; galactosylsphingosine + H2O -> sphingosine + D-galactose [Hayashi 2007]; glucosylceramide + H2O -> ceramide + D-glucose (no activity with alpha-galactosylceramide, lactosylceramide, ganglioside M1a and sulfatides) [Hayashi 2007]; glucosylsphingosine + H2O -> beta-D-glucose + N-acylsphingosine [Hayashi 2007]; phlorizin + H2O -> phloretin + beta-D-glucose [Behrendt 2009]
Activators (+) in Homo sapiens: sodium cholate (increases the solubility of the substrates) [Hayashi 2007]; presence of Rab8T22NCFP results in an increase in LPHYFP-containing vesicular structures [Cramm-Behrens 2008]
Inhibitors (-) in Homo sapiens: phlorizin (competitive inhibition of lactase activity; Ki: 0.44 mM) [Skovbjerg 1981]; Tris(hydroxymethyl)aminomethane (competitive inhibition of lactase acitiviy, phlorizin activity not affected, Ki: 12 mM) [Skovbjerg 1981]; phlorizin (competitive inhibition of lactase activity) [Skovbjerg 1982]; Tris(hydroxymethyl)aminomethane [Skovbjerg 1982]; NSP4 (secreted non-structural rotavirus protein) [Beau 2007]; conduritol B epoxide only slightly inhibitory [Hayashi 2007]; coexpression with Rab4S22N or Rab11S25N decreases the number of vesicular structures positive for LPH. Trafficking delay of LPH following Rab protein depletion in MDCK cells [Cramm-Behrens 2008]
KM in Homo sapiens: 14 mM for 4-O-beta-D-galactopyranosyl-D-glucopyranoside (both mannose-rich precursor form and mature form) [Naim 1992]; 0.44 mM for phlorizin [Skovbjerg 1981]; 4.4 mM for 4-O-beta-D-glucopyranosyl-D-glucospyranoside [Skovbjerg 1981]; 21 mM for 4-O-beta-D-galactopyranosyl-D-glucopyranoside [Skovbjerg 1981]; 28.9 mM for lactose (in infected cells, in brush border-membrane enriched fraction) [Beau 2007]; 30 mM for lactose (in non infected cells, in brush border-membrane enriched fraction) [Beau 2007]; 2.04 mM for C6-4-nitrobenzo-2-oxa-1,3-diazole-galctosylceramide [Hayashi 2007]; 4.64 mM for (6-[N-(7-nitrobenz-2-oxa-1,3 diazol-4-yl)amino]hexanoyl)-beta-D-glucosylceramide [Hayashi 2007]; 9.24 mM for C18-galactosylceramide [Hayashi 2007]; 13.67 mM for C18-glucosylceramide [Hayashi 2007]; 49.28 mM for 4-methylumbelliferyl-beta-D-glucopyranoside [Hayashi 2007]; 144.5 mM for 4-methylumbelliferyl-beta-D-galactopyranoside [Hayashi 2007]
Specific activity in Homo sapiens: 32 µmol/min/mg [Skovbjerg 1981]; 0.00164 µmol/min/mg (in non infected cells, cell homogenates) [Beau 2007]; 0.00167 µmol/min/mg (in cells infected with rhesus monkey rotavirus, cell homogenates) [Beau 2007]; 0.00219 µmol/min/mg (in cells infected with rhesus monkey rotavirus, in brush border-membrane enriched fraction) [Beau 2007]; 0.0028 µmol/min/mg (in cells infected with rhesus monkey rotavirus and NSP4 neutralizing antibodies, in brush border-membrane enriched fraction) [Beau 2007]; 0.00334 µmol/min/mg (in non infected cells, in brush border-membrane enriched fraction) [Beau 2007]; 0.00359 µmol/min/mg (in cells infected with inactivated rhesus monkey rotavirus, in brush border-membrane enriched fraction) [Beau 2007]; 0.001875 µmol/min/mg (activity in CHOP cell lysates transformed with cDNA encoding KlrP, with conduritol B epoxide, C6-4-nitrobenzo-2-oxa-1,3-diazole-glucosylceramide as substrate) [Hayashi 2007]; 0.00375 µmol/min/mg (activity in CHOP cell lysates transformed with cDNA encoding KlrP, without conduritol B epoxide, C6-4-nitrobenzo-2-oxa-1,3-diazole-glucosylceramide as substrate) [Hayashi 2007]; 0.0052 µmol/min/mg (activity in CHOP cell lysates transformed with cDNA encoding KlrP, with conduritol B epoxide, C6-4-nitrobenzo-2-oxa-1,3-diazole-galactosylceramide as substrate) [Hayashi 2007]; 0.0066 µmol/min/mg (activity in CHOP cell lysates transformed with cDNA encoding KlrP, without conduritol B epoxide, C6-4-nitrobenzo-2-oxa-1,3-diazole-galactosylceramide as substrate) [Hayashi 2007]
Function in Homo sapiens: physiological function (The profragment, LPHalpha, comprises homologous domains I and II and functions as an intramolecular chaperone in the context of the brush-border LPHbeta region of LPH) [Behrendt 2010]
Localisation in Homo sapiens: plasma membrane (transfected Cos-1 cells) [Jacob 2000, Wuthrich 1997]; brush border [Mantei 1988]; microvillus [Skovbjerg 1981, Skovbjerg 1982]; cytosol [Hayashi 2007]; sequential passage of LPH through Rab4-, Rab8- and Rab11-containing compartments. Trafficking of LPH from the TGN to the cell surface can be modulated by dominant-negative Rab8 [Cramm-Behrens 2008]; membrane [Diekmann 2017]
Source tissue in Homo sapiens: intestine [Jacob 2000, Naim 1994, Naim 1992, Mantei 1988, Behrendt 2010]; epithelium [Naim 1987]; intestine (small intestine) [Naim 1987, Skovbjerg 1984, Skovbjerg 1981, Skovbjerg 1982]; small intestine [Mizuma 2005]; Caco-2 cell [Beau 2007]; fibroblast [Hayashi 2007]; intestinal epithelium [Diekmann 2017]
Post-translational modification in Homo sapiens: glycoprotein [Jacob 2000, Wuthrich 1997, Naim 1995, Naim 1987]; glycoprotein (various modified glycoforms do not affect the transport from the Golgi to the cell surface) [Naim 1994]; glycoprotein (mature LPH O- and N-glycosylated, no sialic acids) [Naim 1992]; glycoprotein (processing of enzyme to a complex glycosylated protein increases in presence of pro-region) [Jacob 2002]; proteolytic modification (pro-enzyme is cleaved in trans-Golgi network between Arg734 and Leu735, pro-region of enzyme is an intramolecular chaperone, analysis of processing and folding) [Jacob 2002]; glycoprotein membrane anchored type I glycoprotein [Diekmann 2017]
Variants in Homo sapiens: D1711N (introduction of a glycosylation site, reduced transport rate to the plasma membrane) [Jacob 2000]; D1711N (introduction of potential N-glycosylation site, no enzymic activity, probably due to altered protein folding pattern and reduced dimerization efficiency) [Jacob 2000]; I1697N (introduction of a glycosylation site, reduced transport rate to the plasma membrane) [Jacob 2000]; I1697N (introduction of potential N-glycosylation site, no enzymic activity, probably due to altered protein folding pattern and reduced dimerization efficiency) [Jacob 2000]; P1743S (introduction of a glycosylation site, reduced transport rate to the plasma membrane) [Jacob 2000]; P1743S (introduction of potential N-glycosylation site, no enzymic activity, probably due to altered protein folding pattern and reduced dimerization efficiency) [Jacob 2000]; E165D (reduced activity) [Hayashi 2007]; E165Q (almost no activity) [Hayashi 2007]; E373D (reduced activity) [Hayashi 2007]; E373Q (almost no activity) [Hayashi 2007]; G1363S (the mutant protein is malfolded and enzymatically inactive and can not exit the endoplasmic reticulum. The mutation creates an additional N-glycosylation site that is characteristic of a temperature-sensitive protein. The potential glycosylation site generated by the mutation is not the cause of defective trafficking of LPH-G1363S or its reduced enzymatic activity. Intracellular transport and enzymatic activity, but not correct folding are partially restored by expression at 20°C. The mutant is responsible for an increased turnover rate) [Behrendt 2009]; G1363S/N1361A (eliminates the N-glycosylation site, does not restore the features of wild-type LPH) [Behrendt 2009]; loop-out mutagenesis and construction of deletion or individual domain forms of LPH. Removal of domain IV, which contains lactase, results in a diminished phlorizin hydrolase activity, lack of dimerization in the endoplasmic reticulum, but accelerated transport kinetics from the endoplasmic reticulum to the Golgi apparatus. By contrast, deletion of domain III, which harbors phlorizin hydrolase, generates a malfolded protein that is blocked in the endoplasmic reticulum. Transport kinetics and enzyme activity of LPH and deletion mutants differ [Behrendt 2010]; the naturally occurring polymorphism T13910C, i.e. rs4988235, causes lactose intolerance in the C-variant, associated with lower dietary calcium intake and serum calcium levels but not with BMD or fractures. Genotyping and phenotype, overview. The polymorphism is not associated with the genetic variations in the VDR gene, and no interactions between the two genotypes [Koek 2010]
Variants in Homo sapiens: removal of domain I (LPHDELTA1) results in a malfolded ER-localized protein. Enzyme without domain II (LPHDELTA2) is normally transported along the secretory pathway, but does not dimerize nor is enzymatically active. The lactase activity is not detectable in LPHDELTA1 and LPHDELTA2. Phlorizin hydrolase activity is only detectable in LPHDELTA2, albeit at substantially reduced levels of 4.3% [Diekmann 2017]
Subunits in Homo sapiens: region LAC236 between R1647 and T1882 is implicated in the dimerization processof pro-enzyme [Jacob 2000]; monomer (1 * 160000, SDS-PAGE, mature brush-border form after proteolytic cleavage of the precursor form) [Naim 1987, Skovbjerg 1984]; dimer (2 * 160000, SDS-PAGE) [Skovbjerg 1981]; dimer [Skovbjerg 1982]; LPH encompasses four homologous domains, which presumably have evolved from two subsequent duplications of one ancestral gene, domain organization, overview. The profragment, LPHalpha, comprises homologous domains I and II and functions as an intramolecular chaperone in the context of the brush-border LPHbeta region of LPH. Inter-relationship between homologous domains III and IV of LPHbeta implication in the overall structure, function, and trafficking of LPH, overview. Isolated homologous domain III is transport-competent per se and sorted to the apical membrane in polarized cells. Nevertheless, it neither dimerizes nor acquires complete phlorizin hydrolase activity [Behrendt 2010]
Molecular weight in Homo sapiens: 145000 Da (SDS-PAGE, mature form) [Wuthrich 1997]; 220000 Da (single-chain precursor, subsequently proteolytically processed to its active form, SDS-PAGE) [Wuthrich 1997]; 215000 Da (mannose-rich form, SDS-PAGE) [Naim 1995]; 230000 Da (mannose-rich form, SDS-PAGE) [Naim 1995]; 160000 Da (cleaved mature form, SDS-PAGE) [Naim 1994, Naim 1992, Naim 1987, Skovbjerg 1984]; 215000 Da (mannose-rich precursor form, SDS-PAGE) [Naim 1992, Naim 1987]; 245000 Da (high-mannose precursor form, SDS-PAGE) [Skovbjerg 1984]; 160000 Da (2 * 160000, SDS-PAGE) [Skovbjerg 1981]; 280000 Da (gel filtration, hydrophilic form) [Skovbjerg 1981]; 320000 Da (gel filtration, amphiphilic form) [Skovbjerg 1981, Skovbjerg 1982]; 160000 Da (SDS-PAGE, cleaved mature form) [Beau 2007]; 220000 Da (SDS-PAGE, high mannose form) [Beau 2007]; 57000 Da (SDS-PAGE) [Hayashi 2007]
pH optimum in Homo sapiens: 5.8-6 [Skovbjerg 1981]; 6-7 (C6-4-nitrobenzo-2-oxa-1,3-diazole-glucosylceramide as substrate) [Hayashi 2007]; 7.5 (assay at) [Behrendt 2010]
pH range in Homo sapiens: 5-8 [Hayashi 2007]
Temperature optimum in Homo sapiens: 37 °C (assay at) [Behrendt 2010]
pH stability in Homo sapiens: 4.2-9 (little activity outside this range) [Skovbjerg 1981]
Thermal stability in Homo sapiens: 4 °C (no detectable loss of activity for several weeks) [Skovbjerg 1981]
Stability in Homo sapiens: sensitive to repeated freezing and thawing [Skovbjerg 1981]
Storage in Homo sapiens: -20°C, several months [Skovbjerg 1981]
Crystal structure in Homo sapiens: of the recombinant protein with the hanging drops by vapor diffusion method [Hayashi 2007]
Cloning in Homo sapiens: expression of mutants in Cos-7 cells [Jacob 2000]; expression in Cos-1 cells [Wuthrich 1997, Naim 1995]; expression in Chinese hamster ovary-derived cells expressing polyoma LT antigen, in HEK293 cells cotransfected with in KlrP siRNA, overexpression in Escherichia coli [Hayashi 2007]; mutant G1363S introduced into the wild-type LPH cDNA cloned in the vector pSG5. Mutant transiently expressed in COS-1 cells [Behrendt 2009]; COS-1 cells triple transfected with LPHCFP, SIYFP and Rab4, Rab8 or Rab11 fused to DsRed. MDCK cells stably expressing LPHmyc [Cramm-Behrens 2008]; transient expression of wild-type and domain deletion mutant enzymes and isolated enzyme domains in Cos-1 cells, expression in MDCK cells [Behrendt 2010]; genotyping [Koek 2010]
Purification in Homo sapiens: Helix pomatia lectin chromatography [Naim 1992]; to homogeneity, immunoadsorbent chromatography [Skovbjerg 1981]; by magnesium precipitation method [Beau 2007]; of the recombinant protein by a hi-trap chelating HP column and superdex 200 column chromatography [Hayashi 2007]
Application in Homo sapiens: medicine (rotavirus infection impairs LPH activity in intestinal cells, the decrease in enzyme activity is not Ca2+- and cAMP-dependent, the LPH biosynthesis, stability, and expression is not modified, the impairment of lactase enzymatic activity during rotavirus infection results from an inhibitory action of the secreted non-structural rotavirus protein NSP4) [Beau 2007]; medicine (mutant form G1363S of LPH is involved in the pathogenesis of congenital lactase deficiency) [Behrendt 2009]; regulation of LPH exocytosis by multiple Rab GTPases [Cramm-Behrens 2008]
Names used in Homo sapiens: LPH [Naim 1994, Naim 1992, Naim 1987, Mizuma 2005, Beau 2007, Behrendt 2009, Cramm-Behrens 2008, Behrendt 2010, Koek 2010, Diekmann 2017]; lactase-phlorizin hydrolase [Mizuma 2005, Cramm-Behrens 2008, Behrendt 2010, Diekmann 2017]; glycosyl-N-acylsphingosine glycohydrolase [Beau 2007, Hayashi 2007]; glycosylceramidase [Beau 2007, Hayashi 2007]; lactase-phlorizin hydrolase (brush border membrane (BBM)-associated enzyme in intestinal cells) [Beau 2007]; Gcase [Hayashi 2007]; Klotho-related protein (KlrP, novel cytosolic neutral glycosylceramidase) [Hayashi 2007]; lactase phlorizin hydrolase [Behrendt 2009, Koek 2010]
KM (mM) in Homo sapiens: 0.542 p-nitrophenyl-beta-cellobioside at 37°C, pH 5.0 [Mizuma 2005]; 1.67 p-nitrophenyl-beta-lactoside at 37°C, pH 5.0 [Mizuma 2005]; 2.82 p-nitrophenyl-beta-maltoside at 37°C, pH 5.0 [Mizuma 2005]; 5.12 p-nitrophenyl-beta-maltoside at 37°C, pH 7.4 [Mizuma 2005]; 18.13 p-nitrophenyl-beta-cellobioside at 37°C, pH 7.4 [Mizuma 2005]; 21.62 p-nitrophenyl-beta-lactoside at 37°C, pH 7.4 [Mizuma 2005]

Protein in Rattus sp.: studied in [Estrada 1996, Buller 1987, Cousineau 1980, Birkenmeier 1974, Leese 1973, Kraml 1972]
Natural substrates and products in Rattus sp.: 4-O-beta-D-galactopyranosyl-D-glucopyranoside + H2O -> D-galactose + beta-D-glucose (acts on dietary glycosides before absorption) [Estrada 1996]; 4-O-beta-D-galactopyranosyl-D-glucopyranoside + H2O -> D-galactose + beta-D-glucose [Cousineau 1980]; N-palmitoyldihydroglucosylceramide + H2O -> beta-D-glucose + ? [Cousineau 1980]; 3'-fucosyllactose + H2O -> beta-D-glucose + 3-O-(6-deoxy-alpha-L-galactopyranosyl)-beta-D-galactopyranose (only oligosaccharides containing galactose as the glycone in beta-linkage hydrolysed) [Birkenmeier 1974]; 4-O-beta-D-galactopyranosyl-D-glucopyranoside + H2O -> D-galactose + beta-D-glucose (two enzymatic activities, one for lactose- and one for phlorizin-and lactose-hydrolysis) [Birkenmeier 1974, Leese 1973]; 4-O-beta-D-glucopyranosyl-D-glucose + H2O -> beta-D-glucose + D-glucose (cellobiose) [Birkenmeier 1974, Leese 1973, Kraml 1972]; lacto-N-tetraose + H2O -> beta-D-glucose + ? [Birkenmeier 1974]; phlorizin + H2O -> phloretin + beta-D-glucose (only substrate that is hydrolysed at the active site for phlorizin hydrolysis) [Birkenmeier 1974]; 4-O-beta-D-galactopyranosyl-D-glucopyranoside + H2O -> D-galactose + beta-D-glucose (best substrate) [Leese 1973, Kraml 1972]; phlorizin + H2O -> phloretin + beta-D-glucose [Leese 1973, Kraml 1972]
Substrates and products in Rattus sp.: 4-methylumbelliferyl-beta-D-galactoside + H2O -> 4-methylumbelliferone + beta-D-galactose [Birkenmeier 1974]; 4-nitrophenyl beta-D-glucopyranoside + H2O -> 4-nitrophenol + beta-D-glucose [Birkenmeier 1974, Kraml 1972]; 4-O-beta-D-galactopyranosyl-D-glucopyranoside + H2O -> D-galactose + beta-D-glucose (two enzymatic activites, one for lactose- and one for phlorizin-and lactose-hydrolysis) [Birkenmeier 1974, Leese 1973]; 4'-deoxyphlorizin + H2O -> 4'-deoxyphloritin + beta-D-glucose (low activity) [Leese 1973]; galactosyl-N-palmitoylceramide + H2O -> beta-D-galactose + N-palmitoylceramide [Leese 1973]; galactosyl-N-palmitoyldihydroceramide + H2O -> beta-D-galactose + N-palmitoyldihydroceramide [Leese 1973]; galactosylceramide + H2O -> beta-D-galactose + ceramide [Leese 1973]; glucosyl-N-lignoceroyldihydroceramide + H2O -> beta-D-glucose + N-lignoceroyldihydroceramide [Leese 1973]; glucosyl-N-palmitoylceramide + H2O -> beta-D-glucose + N-palmitoylceramide [Leese 1973]; glucosyl-N-palmitoyldihydroceramide + H2O -> beta-D-glucose + N-palmitoyldihydroceramide [Leese 1973]; glucosyl-N-stearoyldihydroceramide + H2O -> beta-D-glucose + N-stearoyldihydroceramide [Leese 1973]; glucosyldihydroceramide -> beta-D-glucose + dihydroceramide [Leese 1973]; lactosyl-N-lignoceroyldihydroceramide + H2O -> beta-D-glucose + D-galactose + N-lignoceroyldihydroceramide [Leese 1973]; lactosyl-N-palmitoyldihydroceramide + H2O -> beta-D-glucose + D-galactose + N-palmitoyldihydroceramide [Leese 1973]; lactosyl-N-stearoyldihydroceramide + H2O -> beta-glucose + D-galactose + N-stearoyldihydroceramide [Leese 1973]; 2-nitrophenyl beta-D-galactopyranoside + H2O -> 2-nitrophenol + beta-D-galactose [Kraml 1972]; 4-nitrophenyl beta-D-galactopyranoside + H2O -> 4-nitrophenol + beta-D-galactose [Kraml 1972]; phloretin-beta-D-galactoside + H2O -> phloretin + beta-D-galactose (very low activity) [Kraml 1972]
Inhibitors (-) in Rattus sp.: cellobiose (inhibition of galactosylceramide hydrolysis) [Leese 1973]; galactosylceramide (competitive inhibition of glucosyldihydroceramide hydrolysis) [Leese 1973]; glucosyldihydroceramide (competitive inhibition of galactosylceramide hydrolysis) [Leese 1973]; phlorizin (competitive inhibition of galactosylceramide hydrolysis, Ki: 0.35 mM) [Leese 1973]; D-galactono-1,4-lactone (competitive inhibition of lactase activity, Ki: 0.35 mM) [Kraml 1972]; D-glucono-1,5-lactone (competitive inhibition of lactase activity, Ki: 0.027 mM) [Kraml 1972]; phlorizin (competitive inhibition of lactase activity, Ki: 0.047 mM) [Kraml 1972]; Tris(hydroxymethyl)aminomethane (competitive inhibition of lactase activity, Ki: 4.5 mM) [Kraml 1972]
KM in Rattus sp.: 0.73 mM for N-palmitoyldihydrocerebroside (from proximal intestine isolated phlorizin hydrolase activity) [Cousineau 1980]; 1.12 mM for N-palmitoyldihydrocerebroside (from distal intestine isolated phlorizin hydrolase activity) [Cousineau 1980]; 14.8 mM for 4-O-beta-D-galactopyranosyl-D-glucopyranoside (from proximal intestine isolated lactase) [Cousineau 1980]; 19.1 mM for 4-O-beta-D-galactopyranosyl-D-glucopyranoside (from distal intestine isolated lactase) [Cousineau 1980]; 41.7 mM for 4-O-beta-D-galactopyranosyl-D-glucopyranoside [Birkenmeier 1974]; 0.51 mM for galactosylceramide [Leese 1973]; 0.62 mM for glucosyldihydroceramide [Leese 1973]; 0.4 mM for phlorizin [Kraml 1972]; 0.4 mM for phloretin-beta-D-galactoside [Kraml 1972]; 1.1 mM for 4-O-beta-D-glucopyranosyl-D-glucopyranoside [Kraml 1972]; 4.1 mM for 4-nitrophenyl-beta-D-glucopyranoside [Kraml 1972]; 13.1 mM for 2-nitrophenyl-beta-D-galactopyranoside [Kraml 1972]; 22.3 mM for 4-nitrophenyl-beta-D-galactopyranoside [Kraml 1972]; 40 mM for 4-O-beta-D-galactopyranosyl-D-glucopyranoside [Kraml 1972]
Specific activity in Rattus sp.: 22 µmol/min/mg [Cousineau 1980]; 20 µmol/min/mg [Leese 1973]
Localisation in Rattus sp.: Golgi apparatus [Buller 1987]; microvillus [Buller 1987]; brush border [Cousineau 1980, Birkenmeier 1974, Kraml 1972]
Source tissue in Rattus sp.: enterocyte [Estrada 1996]; intestine (highest activity in proximal jejenum, lowest in proximal and distal ends of the small intestine) [Estrada 1996]; intestine [Buller 1987, Cousineau 1980, Birkenmeier 1974, Leese 1973, Kraml 1972]
Post-translational modification in Rattus sp.: glycoprotein (17% carbohydrate content, consisting of galactose, mannose, fucose, N-acetylglucosamine) [Birkenmeier 1974]
Subunits in Rattus sp.: monomer (1 * 130000, SDS-PAGE) [Buller 1987]
Molecular weight in Rattus sp.: 130000 Da (mature form, proteolytically cleaved from precursor form, SDS-PAGE) [Buller 1987]; 220000 Da (single-chain precursor, subsequently proteolytically processed to its active form, SDS-PAGE) [Buller 1987]
pH optimum in Rattus sp.: 6 (both isoforms) [Cousineau 1980]; 6 [Leese 1973]
Thermal stability in Rattus sp.: 45 °C (stable for 60 min) [Cousineau 1980]; 46 °C (34-70% remaining activity after 30 min, depending on substrates) [Leese 1973]
Stability in Rattus sp.: at neutral pH and 37°C, lactase acitivity rapidly lost, partially prevented by p-chloromercuribenzoate, more stable if attached to its border-membrane [Birkenmeier 1974]
Storage in Rattus sp.: -20°C, several months [Birkenmeier 1974]
Purification in Rattus sp.: to homogeneity, immunoaffinity chromatography [Buller 1987]; two isoenzymes from proximal and distal intestine, to homogeneity, chromatography techniques [Cousineau 1980]; partial [Birkenmeier 1974, Kraml 1972]

Protein in Mus musculus: studied in [Kobayashi 1981, Hayashi 2007]
Natural substrates and products in Mus musculus: 4-O-beta-D-galactopyranosyl-D-fructoside + H2O -> beta-D-galactose + D-fructose (very low activity) [Kobayashi 1981]; 4-O-beta-D-galactopyranosyl-D-glucopyranoside + H2O -> D-galactose + beta-D-glucose (best substrate) [Kobayashi 1981]; 4-O-beta-D-galactopyranosyl-D-N-acetylglucosamine + H2O -> beta-D-galactose + N-acetylglucosamine (poor activity) [Kobayashi 1981]; 4-O-beta-D-glucopyranosyl-D-glucose + H2O -> beta-D-glucose + D-glucose (cellobiose) [Kobayashi 1981]; 6-O-beta-D-glucopyranosyl-D-glucose + H2O -> beta-D-glucose + D-glucose (low activity) [Kobayashi 1981]; 6-O-beta-D-glucopyranosyl-D-glucose + H2O -> beta-D-glucose + D-glucose (gentiobiose) [Kobayashi 1981]; galactosylceramide + H2O => beta-D-galactose + ceramide [Kobayashi 1981]; galactosylsphingosine + H2O -> beta-D-galactose + sphingosine (very low activity) [Kobayashi 1981]; glucosylceramide + H2O -> beta-D-glucose + ceramide [Kobayashi 1981]; glucosylsphingosine + H2O -> beta-D-glucose + N-acylsphingosine (very low activity) [Kobayashi 1981]; lactosylceramide + H2O -> beta-D-glucose + galactosylceramide (low activity) [Kobayashi 1981]; phlorizin + H2O -> phloretin + beta-D-glucose (low activity) [Kobayashi 1981]
Substrates and products in Mus musculus: 4-methylumbelliferyl-alpha-L-arabinoside + H2O -> 4-methylumbelliferone + alpha-L-arabinose [Kobayashi 1981]; 4-methylumbelliferyl-beta-D-galactoside + H2O -> 4-methylumbelliferone + beta-D-galactose [Kobayashi 1981]; 4-methylumbelliferyl-beta-D-glucoside + H2O -> 4-methylumbelliferone + beta-D-glucose [Kobayashi 1981]; 4-methylumbelliferyl-beta-D-xyloside + H2O -> 4-methylumbelliferone + beta-D-xylose (low activity) [Kobayashi 1981]; 4-nitrophenyl beta-D-fucoside + H2O -> 4-nitrophenol + beta-D-fucose [Kobayashi 1981]; 4-O-beta-D-galactopyranosyl-D-glucosamine + H2O -> ? [Kobayashi 1981]; 6-O-beta-D-glucopyranosyl-D-glucopyranoside + H2O -> ? [Kobayashi 1981]; galactosylceramide + H2O -> beta-D-galactose + ceramide [Kobayashi 1981]; C6-4-nitrobenzo-2-oxa-1,3-diazole-galactosylceramide + H2O -> C6-4-nitrobenzo-2-oxa-1,3-diazole-ceramide + D-galactose [Hayashi 2007]; C6-4-nitrobenzo-2-oxa-1,3-diazole-glucosylceramide + H2O -> C6-4-nitrobenzo-2-oxa-1,3-diazole-ceramide + D-glucose (C6-NBD-glucosylceramide) [Hayashi 2007]; glycosyl-N-acylsphingosine + H2O -> N-acylsphingosine + a sugar [Hayashi 2007]
Activators (+) in Mus musculus: taurodeoxycholate (activation) [Kobayashi 1981]
KM in Mus musculus: 0.01 mM for glucosylceramide [Kobayashi 1981]; 0.065 mM for galactosylceramide [Kobayashi 1981]; 0.18 mM for phlorizin [Kobayashi 1981]; 0.24 mM for galactosylsphingosine [Kobayashi 1981]; 0.24 mM for 4-methylumbelliferyl-beta-D-galactoside [Kobayashi 1981]; 0.27 mM for lactosylceramide [Kobayashi 1981]; 0.36 mM for 4-nitrophenyl-beta-D-fucoside [Kobayashi 1981]; 0.37 mM for glucosylsphingosine [Kobayashi 1981]; 0.45 mM for 4-methylumbelliferyl-alpha-L-arabinoside [Kobayashi 1981]; 0.53 mM for 4-methylumbelliferyl-beta-D-glucoside [Kobayashi 1981]; 1.3 mM for 4-O-beta-D-glucopyranosyl-D-glucopyranoside [Kobayashi 1981]; 1.4 mM for 4-methylumbelliferyl-beta-D-xyloside [Kobayashi 1981]; 2.78 mM for 4-O-beta-D-glucopyranosyl-D-glucopyranoside [Kobayashi 1981]; 4.8 mM for 4-O-beta-D-galactopyranosyl-D-glucosamine [Kobayashi 1981]; 22 mM for 6-O-beta-D-glucopyranosyl-D-glucopyranoside [Kobayashi 1981]; 28 mM for 4-O-beta-D-galactopyranosyl-D-glucopyranoside [Kobayashi 1981]; 67 mM for 4-O-beta-D-galactopyranosyl-D-fructoside [Kobayashi 1981]
Specific activity in Mus musculus: 1.78 µmol/min/mg (galactosylceramide hydrolysis) [Kobayashi 1981]; 2.67 µmol/min/mg (glucosylceramide hydrolysis) [Kobayashi 1981]; 15.33 µmol/min/mg (lactose hydrolysis) [Kobayashi 1981]; 0.00016 µmol/min/mg (activity in CHOP cell lysates transformed with cDNA encoding KLPH, with conduritol B epoxide, C6-4-nitrobenzo-2-oxa-1,3-diazole-galactosylceramide as substrate) [Hayashi 2007]; 0.00025 µmol/min/mg (activity in CHOP cell lysates transformed with cDNA encoding KLPH, without conduritol B epoxide, C6-4-nitrobenzo-2-oxa-1,3-diazole-galactosylceramide as substrate) [Hayashi 2007]; 0.0005 µmol/min/mg (activity in CHOP cell lysates transformed with cDNA encoding KLPH, with conduritol B epoxide, C6-4-nitrobenzo-2-oxa-1,3-diazole-glucosylceramide as substrate) [Hayashi 2007]; 0.0025 µmol/min/mg (activity in CHOP cell lysates transformed with cDNA encoding KLPH, without conduritol B epoxide, C6-4-nitrobenzo-2-oxa-1,3-diazole-glucosylceramide as substrate) [Hayashi 2007]
Localisation in Mus musculus: cytosol [Hayashi 2007]
Source tissue in Mus musculus: intestine (small intestine) [Kobayashi 1981]; liver [Hayashi 2007]
Molecular weight in Mus musculus: 290000-300000 Da (gel filtration) [Kobayashi 1981]
pH optimum in Mus musculus: 5.2 (hydrolysis of galactosyl- or glucosylceramide in the presence of taurodeoxycholate) [Kobayashi 1981]; 5.5-5.7 (hydrolysis of disaccharides or artificial substrates) [Kobayashi 1981]
Thermal stability in Mus musculus: 45 °C (more than 90% of activity lost within 20 min) [Kobayashi 1981]
Cloning in Mus musculus: expression in Chinese hamster ovary-derived cells expressing polyoma LT antigen [Hayashi 2007]
Purification in Mus musculus: to homogeneity, chromatography steps [Kobayashi 1981]
Names used in Mus musculus: glycosyl-N-acylsphingosine glycohydrolase [Hayashi 2007]; glycosylceramidase [Hayashi 2007]; KLotho lactase phlorizin hydrolase (KLPH) [Hayashi 2007]

References:
[Jacob 2000] Jacob, R.; Weiner, J.R.; Stadge, S.; Naim, H.Y. Additional N-glycosylation and its impact on the folding of intestinal lactase-phlorizin hydrolase (2000), J. Biol. Chem., 275, 10630-10637.
[Wuthrich 1997] Wuthrich, M.; Sterchi, E.E. Human lactase-phloizin hydrolase expressed in Cos-1 cells is proteolytically processed by the lysosomal pathway (1997), FEBS Lett., 405, 321-327.
[Estrada 1996] Estrada, G.; Krasinski, S.D.; Montgomery, R.K.; Grand, R.J.; Garcia-Valero, J.; Lopez-Tejero, M.D. Quantitative analysis of lactase-phlorizin hydrolase expression in the absorptive enterocytes of newborn rat small intestine (1996), J. Cell. Physiol., 167, 341-348.
[Naim 1995] Naim, H.Y. The pro-region of human intestinale lactase-phlorizin hydrolase is enzymatically inactive towards lactose (1995), Biol. Chem. Hoppe-Seyler, 376, 255-258.
[Naim 1994] Naim, H.Y. Processing and transport of human small intestinal lactase-phlorizin hydrolase (LPH). Role of N-linked oligosaccharide modification (1994), FEBS Lett., 342, 302-307.
[Naim 1992] Naim, H.Y.; Lentze, M.J. Impact of O-glycosylation on the function of human intestinal lactase-phlorizin hydrolase. Characterization of glycoforms varying in enzyme activity and localization of O-glycoside addition (1992), J. Biol. Chem., 267, 25494-25504.
[Mantei 1988] Mantei, N.; Villa, M.; Enzler, T.; Wacker, H.; Boll, W.; James, P.; Hunziker, W.; Semenza, G. Complete primary structure of human and rabbit lactase-phlorizin hydrolase: implications for biosynthesis, membrane anchoring and evolution of the enzyme (1988), EMBO J., 7, 2705-2713.
[Buller 1987] Buller, H.A.; Montgomery, R.K.; Sasak, W.V.; Grand, R.J. Biosynthesis, glycosylation, and intracellular transport of intestinal lactase-phlorizin hydrolase in rat (1987), J. Biol. Chem., 262, 17206-17211.
[Naim 1987] Naim, H.Y.; Sterchi, E.E.; Lentze, M.J. Biosynthesis and maturation of lactase-phlorizin hydrolase in the human small intestinal epithelial (1987), Biochem. J., 241, 427-434.
[Skovbjerg 1984] Skovbjerg, H.; Danielsen, E.M.; Noren, O.; Sj๖str๖m, H. Evidence for biosynthesis of lactase-phlorizin hydrolase as a single-chain high-molecular weight precursor (1984), Biochim. Biophys. Acta, 798, 247-251.
[Skovbjerg 1981] Skovbjerg, H.; Sjöström, H.; Noren, O. Purification and characterization of amphiphilic lactase/phlorizin hydrolase from human small intestine (1981), Eur. J. Biochem., 114, 653-661.
[Skovbjerg 1982] Skovbjerg, H.; Noren, O.; Sjöström, H.; Danielsen, E.M.; Enevoldsen, B.S. Further characterization of intestinal lactase/phlorizin hydrolase (1982), Biochim. Biophys. Acta, 707, 89-97.
[Kobayashi 1981] Kobayashi, T.; Suzuki, K. The glycosylceramidase in the murine intestine. Purification and substrate specificity (1981), J. Biol. Chem., 256, 7768-7773.
[Cousineau 1980] Cousineau, J.; Green, J.R. Isolation and characterization of the proximal and distal forms of lactase-phlorizin hydrolase from the small intestine of the suckling rat (1980), Biochim. Biophys. Acta, 615, 147-157.
[Birkenmeier 1974] Birkenmeier, E.; Alpers, D.H. Enzymatic properties of rat lactase-phlorizin hydrolase (1974), Biochim. Biophys. Acta, 350, 100-112.
[Leese 1973] Leese, H.J.; Semenza, G. On the identity between the small intestine enzymes phlorizin hydrolase and glycosylceramidase (1973), J. Biol. Chem., 248, 8170-8173.
[Kraml 1972] Kraml, J.; Kolinska, J.; Ellederova, D.; Hirsova, D. beta-Glucosidase (phlorizin hydrolase) activity of the lactase fraction isolated from the small intestinal mucosa of infant rats, and the relationship between beta-glucosidases and beta-galactosidases (1972), Biochim. Biophys. Acta, 258, 520-530.
[Jacob 2002] Jacob, R.; Peters, K.; Naim, H.Y. Prosequence of human lactase-phlorizin hydrolase modulates the folding of mature enzyme (2002), J. Biol. Chem., 277, 8217-8225.
[Mizuma 2005] Mizuma, T.; Fuseda, N.; Hayashi, M. Kinetic characterization of glycosidase activity from disaccharide conjugate to monosaccharide conjugate in Caco-2 cells (2005), J. Pharm. Pharmacol., 57, 661-664.
[Beau 2007] Beau, I.; Cotte-Laffitte, J.; Geniteau-Legendre, M.; Estes, M.K.; Servin, A.L. An NSP4-dependant mechanism by which rotavirus impairs lactase enzymatic activity in brush border of human enterocyte-like Caco-2 cells (2007), Cell. Microbiol., 9, 2254-2266.
[Hayashi 2007] Hayashi, Y.; Okino, N.; Kakuta, Y.; Shikanai, T.; Tani, M.; Narimatsu, H.; Ito, M. Klotho-related protein is a novel cytosolic neutral beta-glycosylceramidase (2007), J. Biol. Chem., 282, 30889-30900.
[Behrendt 2009] Behrendt, M.; Keiser, M.; Hoch, M.; Naim, H.Y. Impaired trafficking and subcellular localization of a mutant lactase associated with congenital lactase deficiency (2009), Gastroenterology, 136, 2295-2303.
[Cramm-Behrens 2008] Cramm-Behrens, C.I.; Dienst, M.; Jacob, R. Apical cargo traverses endosomal compartments on the passage to the cell surface (2008), Traffic, 9, 2206-2220.
[Behrendt 2010] Behrendt, M.; Polaina, J.; Naim, H.Y. Structural hierarchy of regulatory elements in the folding and transport of an intestinal multidomain protein (2010), J. Biol. Chem., 285, 4143-4152.
[Koek 2010] Koek, W.; van Meurs, J.; van der Eerden, B.; Rivadeneira, F.; Zillikens, M.; Hofman, A.; Obermayer-Pietsch, B.; Lips, P.; Pols, H.; Uitterlinden, A.; van Leeuwen, J. The T-13910C polymorphism in the lactase phlorizin hydrolase gene is associated with differences in serum calcium levels and calcium intake (2010), J. Bone Miner. Res., 25, 1980-1987.
[Diekmann 2017] Diekmann, L.; Behrendt, M.; Amiri, M.; Naim, H.Y. Structural determinants for transport of lactase phlorizin-hydrolase in the early secretory pathway as a multi-domain membrane glycoprotein (2017), Biochim. Biophys. Acta Gen. Subj., 1861, 3119-3128 .